MNXR174809: ATP phosphohydrolase (disaccharide-importing)

Reaction: H(+) [side 1] + ADP [side 1] + UDP-2,3-diacetamido-2,3-dideoxy-alpha-D-glucuronate [side 1] + phosphate [side 1] = ATP [side 1] + UDP-2,3-diacetamido-2,3-dideoxy-alpha-D-glucuronate [side 2] + H2O [side 1]
Mass and charge balanced. Transport between compartments.
EC numbers: 3.6.3.18 (Transferred entry: 7.5.2.2)

The same reaction in each source database:
- ModelSEED rxn18489 (ATP phosphohydrolase (disaccharide-importing); 3.6.3.18-RXN.ce.metaexp.CPD-10313_CPD-10313; oligosaccharide-transporting ATPase): H2O [inside] + ATP [inside] + UDP-2,3-diacetamido-2,3-dideoxy-alpha-D-glucuronate [outside] = ADP [inside] + Phosphate [inside] + H+ [inside] + UDP-2,3-diacetamido-2,3-dideoxy-alpha-D-glucuronate [inside]
